EC 1.11.1.22: hydroperoxy fatty acid reductase

Class: Oxidoreductases (EC 1.-.-.-) > Acting on a peroxide as acceptor (EC 1.11.-.-) > Peroxidases (EC 1.11.1.-)
Reaction catalysed:
- a hydroperoxy polyunsaturated fatty acid + NADPH + H(+) = a hydroxy polyunsaturated fatty acid + NADP(+) + H2O
Rhea reactions: a hydroperoxy polyunsaturated fatty acid + NADPH + H(+) = a hydroxy polyunsaturated fatty acid + NADP(+) + H2O (RHEA:50876)
Comments:
- The enzyme, characterized from the cyanobacterium Synechocystis PCC 6803, can reduce unsaturated fatty acid hydroperoxides and alkyl hydroperoxides.
- The enzyme, which utilizes NADPH generated by the photosynthetic electron transfer system, protects the cells from lipid peroxidation.

Swiss-Prot proteins (2 in 1 organisms):
- Synechocystis sp. (strain ATCC 27184 / PCC 6803 / Kazusa): gpx1 (P74250), gpx2 (P73824)
